# carbamate kinase
EC 2.7.2.2
Class: Transferases > Transferring phosphorus-containing groups > Phosphotransferases with a carboxy group as acceptor
Systematic name: ATP:carbamate phosphotransferase
Also called: CKase; carbamoyl phosphokinase; carbamyl phosphokinase

[Reaction]
- ATP + NH3 + hydrogencarbonate = ADP + carbamoyl phosphate + H2O (overall reaction)
- (1a) ATP + carbamate = ADP + carbamoyl phosphate
- (1b) NH3 + hydrogencarbonate = carbamate + H2O (spontaneous)

[Reactions in KEGG]
- ATP + Ammonia + HCO3- <=> ADP + Carbamoyl phosphate + H2O (R00150)
- ATP + Carbamate <=> ADP + Carbamoyl phosphate (R01395)
- Ammonia + HCO3- <=> Carbamate + H2O (R12185)

[Substrates]
- ATP; NH3; hydrogencarbonate; carbamate

[Products]
- ADP; carbamoyl phosphate; H2O; carbamate

[Pathways]
- Arginine biosynthesis (map00220)
- Purine metabolism (map00230)
- Nitrogen metabolism (map00910)
- Metabolic pathways (map01100)
- Biosynthesis of secondary metabolites (map01110)
- Microbial metabolism in diverse environments (map01120)

[Comment]
- The enzyme catalyses the reversible conversion of carbamoyl phosphate and ADP to ATP and carbamate, which hydrolyses to ammonia and hydrogencarbonate. The physiological role of the enzyme is to generate ATP.

[Orthologs]
- carbamate kinase (arcC, K00926): E. coli yahI, ybcF, yqeA

[History]
- EC 2.7.2.2 created 1961, modified 2018

[References]
- Jones ME et al. Carbamyl phosphate, the carbamyl donor in enzymatic citrulline synthesis. J Am Chem Soc 77:819-820 (1955)
- Davis RH. Carbamyl phosphate synthesis in Neurospora crassa. I. Preliminary characterization of arginine-specific carbamyl phosphokinase. Biochim Biophys Acta 107:44-53 (1965) PMID:5857367
- Glasziou KT. The metabolism of arginine in Serratia marcescens. II. Carbamyladenosine diphosphate phosphoferase. Aust J Biol Sci 9:253-262 (1956)
- Bishop SH and Grisolia S. Crystalline carbamate kinase. Biochim Biophys Acta 118:211-5 (1966) PMID:4959296
- Srivenugopal KS and Adiga PR. Enzymic conversion of agmatine to putrescine in Lathyrus sativus seedlings. Purification and properties of a multifunctional enzyme (putrescine synthase). J Biol Chem 256:9532-41 (1981) PMID:6895223
